AICDA: innate immunity interactions
Curated in InnateDB. Organism: Homo sapiens.

AICDA is phosphorylated by PRKACA (phosphorylation reaction; AICDA as enzyme target, PRKACA as enzyme). protein kinase assay, PMID 16251902
AICDA physically associates with APP (physical association). protein array, PMID 21832049
AICDA physically associates with CTNNBL1 (physical association). pull down, epithelial cell, embryonic kidney cell line, PMID 18722174
AICDA physically associates with EXOSC10 (physical association). anti bait coimmunoprecipitation, B cell, Burkitt lymphoma cell line, PMID 21255825
AICDA physically associates with EXOSC3 (physical association). anti bait coimmunoprecipitation, B cell, Burkitt lymphoma cell line, PMID 21255825
AICDA physically associates with EXOSC5 (physical association). anti bait coimmunoprecipitation, B cell, Burkitt lymphoma cell line, PMID 21255825
AICDA physically associates with KPNA1 (physical association). pull down, B cell, Burkitt lymphoma cell line, PMID 19412186
AICDA physically associates with KPNA2 (physical association). pull down, B cell, Burkitt lymphoma cell line, PMID 19412186
AICDA physically associates with KPNA4 (physical association). pull down, B cell, Burkitt lymphoma cell line, PMID 19412186
AICDA physically associates with KPNA4 (physical association). pull down, epithelial cell, embryonic kidney cell line, PMID 19412186
AICDS physically associates with EXOSC1 (physical association). anti bait coimmunoprecipitation, B cell, Burkitt lymphoma cell line, PMID 21255825
AICDS physically associates with EXOSC2 (physical association). anti bait coimmunoprecipitation, B cell, Burkitt lymphoma cell line, PMID 21255825
AICDS physically associates with EXOSC3 (physical association). anti bait coimmunoprecipitation, B cell, Burkitt lymphoma cell line, PMID 21255825
AICDS physically associates with EXOSC5 (physical association). anti bait coimmunoprecipitation, B cell, Burkitt lymphoma cell line, PMID 21255825
AICDS physically associates with EXOSC6 (physical association). anti bait coimmunoprecipitation, B cell, Burkitt lymphoma cell line, PMID 21255825
AICDS physically associates with EXOSC7 (physical association). anti bait coimmunoprecipitation, B cell, Burkitt lymphoma cell line, PMID 21255825
AICDS physically associates with EXOSC8 (physical association). anti bait coimmunoprecipitation, B cell, Burkitt lymphoma cell line, PMID 21255825
APP physically associates with AICDA (physical association). protein array, PMID 21832049
Phosphorylated AICDA physically associates with RPA1 (physical association). coimmunoprecipitation, B cell, PMID 16251902